Irf7 (MGI:MGI:1859212)
GO-CAM causal activity model. Organism: Mus musculus.

Annotated activities:
- Irf7 has DNA-binding transcription factor activity, RNA polymerase II-specific; input Irf7; occurs in SO:0001668 [direct assay: PMID 23042151]
- Irf7 acts causally upstream of or within positive regulation of type I interferon production [genetic interaction: PMID 23956435]
- Irf7 acts causally upstream of or within positive regulation of type I interferon-mediated signaling pathway [mutant phenotype: PMID 17618271]
- Irf7 acts causally upstream of or within regulation of gene expression [genetic interaction: PMID 23160154]
- Irf7 acts causally upstream of or within immunoglobulin mediated immune response [mutant phenotype: PMID 15800576]
- Irf7 acts causally upstream of or within type I interferon production [mutant phenotype: PMID 15800576]
- Irf7 has protein binding; input Myd88 [physical interaction: PMID 16236719]
- Irf7 has protein binding; input Nmi [physical interaction: PMID 23956435]
- Irf7 has protein binding; input Gbp4 [physical interaction: PMID 22095711]